Organism: Methanococcus maripaludis (strain C5 / ATCC BAA-1333)

Member: 3-phosphoshikimate 1-carboxyvinyltransferase, gene aroA (MmarC5_0385), UniProt A4FWX2, EC 2.5.1.19
  3-phosphoshikimate + phosphoenolpyruvate => 5-O-(1-carboxyvinyl)-3-phosphoshikimate + phosphate [RHEA:21256]
  Location: Cytoplasm
  Function: Catalyzes the transfer of the enolpyruvyl moiety of phosphoenolpyruvate (PEP) to the 5-hydroxyl of shikimate-3-phosphate (S3P) to produce enolpyruvyl shikimate-3-phosphate and inorganic phosphate.
  Evidence for the pathway: by sequence model

Sub-pathway: chorismate from D-erythrose 4-phosphate and phosphoenolpyruvate
Step 3 of 7: 3-dehydroquinate dehydratase, gene aroD (MmarC5_0184), UniProt A4FWC6, EC 4.2.1.10
  3-dehydroquinate = 3-dehydroshikimate + H2O [RHEA:21096]
  Evidence for the pathway: by sequence model
Step 5 of 7: Shikimate kinase, gene aroK (MmarC5_1354), UniProt A4FZL8, EC 2.7.1.71
  shikimate + ATP = 3-phosphoshikimate + ADP + H(+) [RHEA:13121]
  Location: Cytoplasm
  Evidence for the pathway: by sequence model
Step 7 of 7: Chorismate synthase, gene aroC (MmarC5_0260), UniProt A4FWK1, EC 4.2.3.5
  5-O-(1-carboxyvinyl)-3-phosphoshikimate = chorismate + phosphate [RHEA:21020]
  Cofactors: FMNH2
  Function: Catalyzes the anti-1,4-elimination of the C-3 phosphate and the C-6 proR hydrogen from 5-enolpyruvylshikimate-3-phosphate (EPSP) to yield chorismate, which is the branch point compound that serves as the starting substrate for the three terminal pathways of aromatic amino acid biosynthesis. This reaction introduces a second double bond into the aromatic ring system.
  Evidence for the pathway: by sequence model

Pathway: chorismate biosynthesis (metabolic intermediate biosynthesis) in Methanococcus maripaludis (strain C5 / ATCC BAA-1333).
